Category: Pyruvate metabolism
Organism: Homo sapiens
Source: KEGG-PC, pathway

Members (24):
1. ACACA, ACAT1, ACOT12, ACSS2, ACYP2, AKR1B1, ALDH3A1, ALDH3A2, B4DNK4, DLAT, DLD, E9PCR7, GLO1, GRHPR, HAGH, LDHAL6A, LDHD, MDH1, ME2, NME5, PC, PCK2, PDHB, Q6TCH8